Dobutamine
organism not stated, Comparative Toxicogenomics Database, MeSH D004280

Interactions in context:
- Dobutamine binds to and results in increased activity of ADRB1 protein (PMID 10630826, 15052282, 15102987)
- Dobutamine binds to and results in increased activity of ADRB2 protein (PMID 10630826)

Effects on cell and tissue processes:
- Dobutamine results in increased cardiac muscle contraction, in Heart (PMID 17376021)
- Dobutamine results in increased regulation of heart rate, in Heart (PMID 8160685)
- Dobutamine results in increased vasodilation (PMID 1617912)
- Dobutamine results in increased vasodilation, in Coronary Vessels, Arteries (PMID 8160685)
